Type: protein
Organism: Homo sapiens

Targets:
- [this protein] is a component of NLI/Lmx1.1/Isl1 (complex). PMID 9452425
- [this protein] increases the expression of CUX2 by transcriptional regulation. PMID 30770393

Regulator: LMX1A
Identifier: Q8TE12
Protein name: LIM homeobox transcription factor 1-alpha